Pathway figure: Targeted drug delivery across the blood–brain barrier using ultrasound technique
Paper: Targeted drug delivery across the blood–brain barrier using ultrasound technique. Cheri X Deng. Ther Deliv. ;1(6):819-848. PMC3140134, F1
Candidate Homo sapiens genes, from OCR of the figure and alias matching: ABCB1, TF

Caption: (A) The blood–brain barrier (BBB) is formed by endothelial cells in the cerebral capillaries. These endothelial cells interact with perivascular elements such as basal lamina and closely associated astrocytic end-feet processes, perivascular neurons and pericytes to form a functional BBB. (B) Cerebral endothelial cells form complex tight junctions (TJ) produced by the interaction of several transmembrane proteins that effectively seal the paracellular pathway. These complex molecular junctions make the brain practically inaccessible for polar molecules, unless they are transferred by transport pathways of the BBB that regulate the microenvironment of the brain. The adherens junctions (AJ) stabilize cell–cell interactions in the junctional zone. The presence of intracellular and extracellular enzymes, such as monoamine oxidase (MAO), γ-glutamyl transpeptidase (γ-GT), alkaline phosphatase, peptidases, nucleotidases and several cytochrome P450 enzymes, endow this dynamic interface with metabolic activity. Large molecules such as antibodies, lipoproteins, proteins and peptides can also be transferred to the central compartment by receptor-mediated transcytosis or nonspecific adsorptive-mediated transcytosis. The receptors for insulin, low-density lipoprotein (LDL), iron transferrin (Tf) and leptin are all involved in transcytosis.P-gp: P-glycoprotein; MRP: Multidrug resistance-associated protein family.Reproduced with permission from [] © Macmillan Publishers Ltd.
